Oxidized-adrenal-ferredoxins (cpd27753) in ModelSEED biochemistry

formula Fe2R8S2, charge 6; SMILES *[*][Fe+3]1([*]*)[S][Fe+3]([*]*)([*]*)[S]1

Synonyms: an oxidized adrenal ferredoxin; an oxidized adrenodoxin

MetaCyc Oxidized-adrenal-ferredoxins

Formed in:
- O2 + Cholesterol + Reduced-adrenal-ferredoxins <=> H2O + Pregnenolone + Isohexanal + Oxidized-adrenal-ferredoxins (rxn17115, EC 1.14.15.6)
- O2 + 2 H+ + 2 Reduced-adrenal-ferredoxins + (1S)-1,25-dihydroxy-24-oxocalciol <=> H2O + 2 Oxidized-adrenal-ferredoxins + (1S)-1,23,25-trihydroxy-24-oxocalciol (rxn40595, EC 1.14.15.16)
- O2 + 2 H+ + DOC + 2 Reduced-adrenal-ferredoxins <=> H2O + Corticosterone + 2 Oxidized-adrenal-ferredoxins (rxn40806, EC 1.14.15.4)
- O2 + 2 H+ + Retinol + 2 Reduced-adrenal-ferredoxins <=> 2 H2O + 2 Oxidized-adrenal-ferredoxins + all-trans-3,4-didehydroretinol (rxn40859, EC 1.14.19.53)
- O2 + 2 H+ + Ecdysone + 2 Reduced-adrenal-ferredoxins <=> H2O + 20-Hydroxyecdysone + 2 Oxidized-adrenal-ferredoxins (rxn41102, EC 1.14.99.22)
- O2 + 2 H+ + 5beta-Cholestane-3alpha,7alpha,12alpha,26-tetrol + 2 Reduced-adrenal-ferredoxins <=> 2 H2O + 3alpha,7alpha,12alpha-Trihydroxy-5beta-cholestan-26-al + 2 Oxidized-adrenal-ferredoxins (rxn41756)
- O2 + 2 H+ + 3alpha,7alpha,12alpha-Trihydroxycoprostane + 2 Reduced-adrenal-ferredoxins <=> H2O + 5beta-Cholestane-3alpha,7alpha,12alpha,26-tetrol + 2 Oxidized-adrenal-ferredoxins (rxn41767)
- O2 + 2 H+ + 2 Reduced-adrenal-ferredoxins + Steroids <=> H2O + 11-Beta-Hydroxysteroids1 + 2 Oxidized-adrenal-ferredoxins (rxn41771)
- O2 + 2 H+ + 18-Hydroxycorticosterone + 2 Reduced-adrenal-ferredoxins <=> 2 H2O + Aldosterone + 2 Oxidized-adrenal-ferredoxins (rxn41844, EC 1.14.15.5)
- O2 + 2 H+ + Secalciferol + 2 Reduced-adrenal-ferredoxins <=> H2O + Calcitetrol + 2 Oxidized-adrenal-ferredoxins (rxn41950, EC 1.14.15.18)
- O2 + 2 H+ + 20alpha,22beta-Dihydroxycholesterol + 2 Reduced-adrenal-ferredoxins <=> 2 H2O + Pregnenolone + Isohexanal + 2 Oxidized-adrenal-ferredoxins (rxn42244)
- O2 + H+ + (25R)-3alpha,7alpha-dihydroxy-5beta-cholestan-26-al + 2 Reduced-adrenal-ferredoxins <=> H2O + 3alpha,7alpha-Dihydroxy-5beta-cholestanate + 2 Oxidized-adrenal-ferredoxins (rxn42768)
- 3 O2 + 5 H+ + 5beta-Cholestane-3alpha,7alpha-diol + 6 Reduced-adrenal-ferredoxins <=> 4 H2O + 3alpha,7alpha-Dihydroxy-5beta-cholestanate + 6 Oxidized-adrenal-ferredoxins (rxn42798, EC 1.14.15.15)
- O2 + 2 H+ + Calcitriol + 2 Reduced-adrenal-ferredoxins <=> H2O + Calcitetrol + 2 Oxidized-adrenal-ferredoxins (rxn42820)
- O2 + 2 H+ + 3-Dehydro-2-deoxyecdysone + 2 Reduced-adrenal-ferredoxins <=> H2O + 3-Dehydroecdysone + 2 Oxidized-adrenal-ferredoxins (rxn43274)
- 3 O2 + 5 H+ + 3alpha,7alpha,12alpha-Trihydroxycoprostane + 6 Reduced-adrenal-ferredoxins <=> 4 H2O + 3alpha,7alpha,12alpha-Trihydroxy-5beta-cholestanate + 6 Oxidized-adrenal-ferredoxins (rxn43495)
- O2 + 2 H+ + 2,22-Dideoxy-3-dehydroecdysone + 2 Reduced-adrenal-ferredoxins <=> H2O + 3-Dehydro-2-deoxyecdysone + 2 Oxidized-adrenal-ferredoxins (rxn44146, EC 1.14.15.M6)
- O2 + 2 H+ + 17alpha-Hydroxyprogesterone + 2 Reduced-adrenal-ferredoxins <=> H2O + Cortodoxone + 2 Oxidized-adrenal-ferredoxins (rxn44375)
- O2 + 2 H+ + 22beta-Hydroxycholesterol + 2 Reduced-adrenal-ferredoxins <=> H2O + 20alpha,22beta-Dihydroxycholesterol + 2 Oxidized-adrenal-ferredoxins (rxn44534)
- O2 + 2 H+ + (25R)-5beta-cholestane-3alpha,7alpha,26-triol + 2 Reduced-adrenal-ferredoxins <=> 2 H2O + (25R)-3alpha,7alpha-dihydroxy-5beta-cholestan-26-al + 2 Oxidized-adrenal-ferredoxins (rxn44623)
- O2 + 2 H+ + 2,22-Dideoxyecdysone + 2 Reduced-adrenal-ferredoxins <=> H2O + 2-Deoxyecdysone + 2 Oxidized-adrenal-ferredoxins (rxn45145)
- O2 + H+ + 3alpha,7alpha,12alpha-Trihydroxy-5beta-cholestan-26-al + 2 Reduced-adrenal-ferredoxins <=> H2O + 3alpha,7alpha,12alpha-Trihydroxy-5beta-cholestanate + 2 Oxidized-adrenal-ferredoxins (rxn45168)
- O2 + 2 H+ + Corticosterone + 2 Reduced-adrenal-ferredoxins <=> H2O + 2 Oxidized-adrenal-ferredoxins (rxn45381)
- O2 + 2 H+ + Cortodoxone + 2 Reduced-adrenal-ferredoxins <=> H2O + Cortisol + 2 Oxidized-adrenal-ferredoxins (rxn45455)
- O2 + 2 H+ + Calcidiol + 2 Reduced-adrenal-ferredoxins <=> H2O + Secalciferol + 2 Oxidized-adrenal-ferredoxins (rxn46152)
- 3 O2 + 6 H+ + Cholesterol + 6 Reduced-adrenal-ferredoxins <=> 4 H2O + Pregnenolone + Isohexanal + 6 Oxidized-adrenal-ferredoxins (rxn46439, EC 1.14.15.6)
- O2 + 2 H+ + Calcidiol + 2 Reduced-adrenal-ferredoxins <=> H2O + Calcitriol + 2 Oxidized-adrenal-ferredoxins (rxn46448)
- O2 + 2 H+ + Progesterone + 2 Reduced-adrenal-ferredoxins <=> H2O + DOC + 2 Oxidized-adrenal-ferredoxins (rxn47000)
- O2 + 2 H+ + Calcitetrol + 2 Reduced-adrenal-ferredoxins <=> 2 H2O + 2 Oxidized-adrenal-ferredoxins + (1S)-1,25-dihydroxy-24-oxocalciol (rxn47412)
- O2 + 2 H+ + 5beta-Cholestane-3alpha,7alpha-diol + 2 Reduced-adrenal-ferredoxins <=> H2O + (25R)-5beta-cholestane-3alpha,7alpha,26-triol + 2 Oxidized-adrenal-ferredoxins (rxn47421)
- NADP + H+ + 2 Reduced-adrenal-ferredoxins <=> NADPH + 2 Oxidized-adrenal-ferredoxins (rxn47573, EC 1.18.1.6)
- O2 + 2 H+ + Cholesterol + 2 Reduced-adrenal-ferredoxins <=> H2O + 22beta-Hydroxycholesterol + 2 Oxidized-adrenal-ferredoxins (rxn47997)
- O2 + 2 H+ + 2-Deoxyecdysone + 2 Reduced-adrenal-ferredoxins <=> H2O + Ecdysone + 2 Oxidized-adrenal-ferredoxins (rxn48064)
- O2 + 2 H+ + Androstenedione + 2 Reduced-adrenal-ferredoxins <=> H2O + 4-Androsten-11beta-ol-3,17-dione + 2 Oxidized-adrenal-ferredoxins (rxn57267)
- O2 + 2 H+ + Testosterone + 2 Reduced-adrenal-ferredoxins <=> H2O + 11beta-Hydroxytestosterone + 2 Oxidized-adrenal-ferredoxins (rxn58979)